Iptacopan hydrochloride (USAN)
KEGG drug D12252
Also called: Iptacopan hydrochloride hydrate (JAN); Iptacopan hydrochloride monohydrate; Fabhalta (TN)

## Properties
  Formula: C25H30N2O4. HCl. H2O
  Exact mass: 476.2078
  Mol weight: 476.99

## Efficacy
  Complement factor B inhibitor

## Diseases
  Paroxysmal nocturnal hemoglobinuria

## Targets
  CFB

## Pathways of the targets
  Complement and coagulation cascades (hsa04610)

## Networks
  Complement cascade (nt06513)

## Metabolism
  Enzyme: CYP2C8
  Transporter: SLCO1B1, SLCO1B3

## Interactions
  CYP induction: CYP3A4
  CYP inhibition: CYP2C8

## Class
  Metabolizing enzyme substrate
  DG02918  CYP2C8 substrate
  Metabolizing enzyme inhibitor
  DG01641  CYP2C8 inhibitor
  Metabolizing enzyme inducer
  DG02853  CYP3A/CYP3A4 inducer
  DG01635  CYP3A4 inducer
  Transporter substrate
  DG02856  SLCO1B1 substrate
  DG02932  SLCO1B3 substrate

## Classification
  Anatomical Therapeutic Chemical (ATC) classification > L ANTINEOPLASTIC AND IMMUNOMODULATING AGENTS > L04 IMMUNOSUPPRESSANTS > L04A IMMUNOSUPPRESSANTS > L04AJ Complement inhibitors > L04AJ08 Iptacopan
  USP drug classification > Immunological Agents > Immunological Agents, Other > Complement Inhibitors > Iptacopan
  Therapeutic category of drugs in Japan > 3  Agents affecting metabolism > 39  Other agents affecting metabolism > 399  Miscellaneous > 3999  Others
  Drug groups > Metabolizing enzyme substrate > DG02918  CYP2C8 substrate > DG03207  Iptacopan
  Drug groups > Metabolizing enzyme inhibitor > DG01641  CYP2C8 inhibitor > DG03207  Iptacopan
  Drug groups > Metabolizing enzyme inducer > DG02853  CYP3A/CYP3A4 inducer > DG01635  CYP3A4 inducer > DG03207  Iptacopan
  Drug groups > Transporter substrate > DG02856  SLCO1B1 substrate > DG03207  Iptacopan
  Drug groups > Transporter substrate > DG02932  SLCO1B3 substrate > DG03207  Iptacopan
  Target-based classification of drugs > Peptidases and inhibitors > Serine peptidases > Chymotrypsin family > CFB
  New drug approvals in the USA [br08319.html] > New molecular entities and new therapeutic biological products
  New drug approvals in Europe [br08329.html] > European public assessment reports (EPAR) authorised medicine
  New drug approvals in Japan [br08318.html] > Drugs with new active ingredients
  New drug approvals in the USA, Europe and Japan [br08328.html] > Approval dates by FDA, EMA and PMDA
  Drug metabolizing enzymes and transporters [br08309.html] > Drug metabolizing enzymes
  Drug metabolizing enzymes and transporters [br08309.html] > Drug transporters

## Comment
  Treatment of nephropathy, glomerulopathy, paroxysmal nocturnal hemoglobinuria and other conditions
  Therapeutic category: 3999
  ATC code: L04AJ08
  Chemical structure group: DG03207
  Product (DG03207): D12252<JP/US>

## Cross-references
  CAS: 2447007-60-3
  PubChem: 497620665
  ChEBI: 229654
